Multiple functions of the nonstructural protein 3D in picornavirus infection
Multiple functions of the nonstructural protein 3D in picornavirus infection. Chenxia Xu, et al. Front Immunol. 2024;15:1365521. PMC11018997, F6

Roles of 3Dpol in subverting host innate immunity. ①The RIG-I/MDA5/LGP2-MAVS pathway recruits downstream adaptors, including tumor necrosis factor (TNF) receptor-associated factor 3 (TRAF3), TRAF6, and the TRAF family member-associated NF-κB activator (TANK), to directly induce the TBK1-IKKϵ-NEMO complex. These signaling cascades lead to the phosphorylation of interferon regulatory factors (IRFs) and NF-κB in the nucleus, where they promote the expression of interferons (IFNs), interferon-stimulated genes (ISGs) and proinflammatory cytokines (). ②NOD2 signaling induces the activation of MAVS and the IKKα-IKKβ-NEMO complex. ③IFNs bind to IFN-α/β receptors (IFNARs), activating the Janus kinase-signal transducer and activator of transcription (JAK/STAT) pathway to amplify IFN production (). Moreover, (i) PGAM5 affects mitochondrial morphology and affects the expression of MFN2, and MFN2 binds to MAVs to inhibit the RIG-I-like signaling pathway; (ii) Beclin-1 is a negative regulator of the RIG-I-MAVS-mediated IFN response. Figure adapted from ().

Text mining of the figure suggests these Homo sapiens genes: MAVS, IRF3, TANK, NOD2, IFNAR2, TYK2, IRF9, IRF7
